One subsystem of OptFlux repository model iBP722, a genome-scale metabolic model of an organism that the file does not name: 1 reaction.
The model file names no subsystems; reactions are grouped by the subsystem or pathway that their identifiers have in BiGG, VMH, KEGG or MetaCyc, so a group may be only a fragment of its pathway.

reaction | equation | compartment | EC | gene rule | PMID
AKGt | 2-Oxoglutarate [cytosol] <=> 2-Oxoglutarate [periplasm] | several | - | - | -

Subsystem: Transport of unknown mechanism